Type: synthetic organic

Targets:
- cereblon [CRBN] (binding; pIC50 5.7; human; PMID 38477974)
- CREB binding lysine acetyltransferase [CREBBP] (binding; pIC50 8.0; human; PROTAC; PMID 38477974)
- EP300 lysine acetyltransferase [EP300] (binding; pIC50 8.0; human; PROTAC; PMID 38477974)

Ligand: CBPD-268